DYS1 (SGD:S000001110)
Organism: Saccharomyces cerevisiae S288C
Type: Gene Ontology causal activity model

Annotated activities:
- DYS1 has deoxyhypusine synthase activity; input ANB1; input HYP2 [direct assay: PMID 7629166]
- DYS1 acts in peptidyl-hypusine biosynthetic process [direct assay: PMID 7629166]
Other statements:
- DYS1 (located in cytoplasm) [high throughput direct assay: PMID 14562095]